Lisinopril
Oryctolagus cuniculus, Comparative Toxicogenomics Database, MeSH D017706

Lisinopril results in increased activity of protein:
- SLC15A1 (PMID 18713951)
